Pathway figure: P2Y13 receptors couple to the survival promoting pathway of GSK3 signaling inhibition in granule neurons
Paper: Neuroprotection Mediated by P2Y13 Nucleotide Receptors in Neurons. Raquel Pérez-Sen, et al. Comput Struct Biotechnol J. 2015;13:160-168. PMC4348571, Fig. 4
Text mining of the figure suggests these Homo sapiens genes: GSK3A, HMOX2, BIRC5, PIK3CD, PIK3R6, PIK3R3, LEF1, P2RY13, GSK3B, MAF, PIK3CG, MYC, CTNNB1, PIK3R4, PIK3R5, PIK3CB, PIK3CA, HMOX1

Caption: P2Y13 receptors couple to the survival promoting pathway of GSK3 signaling inhibition in granule neurons. P2Y13 receptor stimulation by the agonist 2MeSADP triggers the activation of the PI3K/Akt/GSK3 pathway in granule neurons. GSK3 phosphorylation inhibits its catalytic activity towards its substrates, allowing cytosolic stabilization and nuclear translocation of the transcriptional targets, β-catenin and Nrf2. β-catenin regulates transcription of Tcf/Lef-1-dependent genes involved in survival, differentiation and cell cycle dynamics. The transcription factor Nrf2 activates ARE-dependent genes involved in antioxidant cell response, such as heme oxigenase-1 (HO-1). Activation of the Nrf2/HO-1 axis in response to 2MeSADP stimulation in granule neurons functions as an important antioxidant defense mechanism that protects against ROS production and oxidative stress-induced apoptosis evoked by treatment with H2O2.
